Ing4: innate immunity interactions
Curated in InnateDB. Organism: Mus musculus.

Complex of 291 interactors (physical association; G3bp1 rna, Mug1 rna, Sepsecs rna, Kif24 rna, Rtn3 rna, Tmem210 rna, Bpifb5 rna, Bcas1 rna, Mamld1 rna, 4933411K16Rik rna, Mfge8 rna, Tead3 rna, Cope rna, P4htm rna, Dnttip1 rna, Rab11fip2 rna, Dnajc10 rna, Src rna, Fbxo28 rna, Fstl4 rna, Mrpl15 rna, Zc3h10 rna, Mob3b rna, Mt4 rna, Bdkrb1 rna, Hmox1 rna, 6030452D12Rik rna, Ubr3 rna, Ikbke rna, Ctnna1 rna, Dcaf7 rna, Kndc1 rna, Camk1g rna, Dcaf5 rna, Hira rna, Ranbp2 rna, Kpnb1 rna, Mink1 rna, BC025446 rna, 1700019G17Rik rna, Ddx17 rna, Taar9 rna, Pgf rna, Mapk8ip2 rna, Rps2 rna, Slc25a4 rna, Chid1 rna, Slc25a1 rna, Pycrl rna, Tmprss3 rna, Gm6460 rna, Draxin rna, Tnxb rna, Fus rna, Rangap1 rna, Stk17b rna, Gtpbp6 rna, Fgfr4 rna, Miox rna, 2310061C15Rik rna, Tnrc6c rna, Nlrc5 rna, Epn1 rna, Dlst rna, Neu1 rna, Asb13 rna, Rere rna, Luc7l2 rna, Srsf1 rna, Ccnc rna, Ebf4 rna, Chd4 rna, Mknk2 rna, Hadh rna, Scarf2 rna, 2310036O22Rik rna, Acsf2 rna, Cxcr4 rna, Ddi2 rna, Mtch2 rna, Zfp692 rna, Ifngr2 rna, March6 rna, Rundc3a rna, Snhg3 rna, Kpna2 rna, Sox15 rna, BC005537 rna, Hdac10 rna, Pcsk7 rna, Npm3 rna, Pfkl rna, Gabarap rna, Serpina10 rna, Ddx51 rna, Sdk2 rna, Csnk1g2 rna, Pi4ka rna, Rnf115 rna, Sumo3 rna, Gnpat rna, Masp2 rna, Tbrg4 rna, Vamp2 rna, Sdf2l1 rna, Alg9 rna, Cth rna, Parvg rna, Tssk5 rna, Sh3rf1 rna, Zranb2 rna, Sec24c rna, Recql5 rna, Psmd6 rna, Parl rna, Rsl24d1 rna, Rnf5 rna, Mdn1 rna, Rab4b rna, Rexo1 rna, Thumpd3 rna, Atp13a2 rna, Pou2af1 rna, Timm23 rna, Chd3 rna, Tmbim6 rna, Ifrd2 rna, Srsf5 rna, Gnas rna, Smg5 rna, Hnrnpab rna, Mal rna, Pex19 rna, Srpr rna, Rnf4 rna, Olfr1163 rna, Traf2 rna, Bap1 rna, Aspa rna, Shisa5 rna, Acaca rna, Ddx50 rna, Olfr684 rna, Rbx1 rna, Coq6 rna, Dtnb rna, Eif4g1 rna, Morc2a rna, Opn5 rna, Anapc2 rna, Lrrc33 rna, Rabggtb rna, Pdia6 rna, Tcf3 rna, Glt8d1 rna, Wdr61 rna, Inhbb rna, Adnp2 rna, Ilf3 rna, Ubp1 rna, Ranbp3 rna, R3hdm1 rna, Mcm7 rna, Xrn2 rna, Hiat1 rna, Mcm4 rna, Pa2g4 rna, P2rx4 rna, Dand5 rna, Slc29a1 rna, Elovl1 rna, Ccna2 rna, Rbm38 rna, Dtymk rna, Appbp2 rna, ORF61 rna, Mef2d rna, Mkrn1 rna, Tkt rna, Ddx49 rna, Dgkz rna, Amy1 rna, Nat10 rna, Ankzf1 rna, Cabin1 rna, Ptp4a2 rna, Lactb2 rna, Pml rna, Imp3 rna, Polr2d rna, Bst2 rna, Emd rna, 2010204K13Rik rna, D4Wsu53e rna, Lrrc71 rna, Rcl1 rna, Arhgap23 rna, Ahcy rna, Bhlhe40 rna, Cyb5r1 rna, Bag3 rna, Ivns1abp rna, Lphn1 rna, Ak2 rna, Spcs3 rna, Tug1 rna, Nedd8 rna, B4galt1 rna, Pitpnm2 rna, 2410001C21Rik rna, Actc1 rna, Rasal1 rna, Rnf123 rna, TDPOZ1 rna, 1300001I01Rik rna, Xrcc6bp1 rna, Rer1 rna, Cyb5b rna, Pcnp rna, Stmn1 rna, Nup62 rna, Gna11 rna, Ncapd2 rna, Dpp7 rna, Vipas39 rna, Arfgap1 rna, Cd72 rna, Mll2 rna, Klhdc2 rna, Mll3 rna, Rmnd1 rna, 2810008D09Rik rna, Wdr77 rna, Slc35c2 rna, Tlk2 rna, Pdcd6 rna, Irf3 rna, Rgl2 rna, Rrnad1 rna, Clk1 rna, BC005624 rna, Zcchc17 rna, Fermt3 rna, Dync1li1 rna, Ing4 rna, Ace rna, Mettl22 rna, Tef rna, Dnaja3 rna, Pafah1b3 rna, Pdcd11 rna, Atp2a1 rna, Sall1 rna, Ctsa rna, Atg4d rna, Rbm6 rna, Slc25a12 rna, Psmb7 rna, Dctn2 rna, Ino80 rna, Chtop rna, Fbxl3 rna, Bmi1 rna, Csnk1d rna, Arl1 rna, Clcn4-2 rna, Tuba3a rna, Oxct1 rna, Trim25 rna, Tbc1d23 rna, Pnp rna, Mbtd1 rna, Trim11 rna, Akt3 rna, Kif1c rna, Prpsap1 rna, Smap2 rna, Larp1 rna, Olfr456 rna, Supt4h1 rna, Spata2 rna, Uhrf1bp1l rna, Sae1 rna). rna immunoprecipitation, B cell, spleen, PMID 23553835